A glycan

[Properties]
- Mass: 2019.8 (Cer)
- Composition: (Gal)5 (Glc)1 (GlcNAc)3 (LFuc)1 (Neu5Ac)1 (Cer)1

This glycan is (Gal)5 (Glc)1 (GlcNAc)3 (LFuc)1 (Neu5Ac)1 (Cer)1.
KEGG glycan G02670

[Cross-references]
- CCSD
- GlyTouCan: G08855PJ
- JCGGDB: JCGG-STR026129
